KCNA2 (potassium voltage-gated channel, shaker-related subfamily, member 2)
Signalling relations curated in SPIKE. Organism: Homo sapiens.

Interacts with: DLG4 (Y2H) [PMID 7477295]